Candidate Mus musculus genes, from OCR of the figure and alias matching: Ifna, Cd4, Il2

Caption: Oncolytic viruses can induce host systemic anti-tumor immunity to kill tumor cells. Following viral infection, viral replication leads to ER stress and genotoxic stress in tumor cells, which results in the release of the viral elements TAAs, PAMPs, and DAMPs. Sensing elements, such as PRRs, can recognize these molecules, which leads to immune cell activation and inflammatory signal transduction. With virus replication, antiviral pathways can be activated. This activation induces the production of cytokines and type I IFNs, which mediate the activation and maturation of immune cells, such as DCs and NK cells. NK cells migrate to the tumor area under the action of chemokines, such as IL-12, IL-2, and IFN-α/β, and exert antitumoral properties by releasing IFN-γ, TNF-α and CD107. Mature DCs can present antigenic peptides within the context of MHC I molecules to CD4+ T cells and within the context of MHC II molecules to CD8+ T cells. CD8+ T cells are also activated through the stimulation of CD4+ T cells. The activation of CD4+ T cells by DCs helps to activate CD8+ T cells by inducing the production of cytokines such as IL‐2. The recognition of tumor surface antigens by antibodies can trigger CTL killing of tumor cells through Fas-FasL interactions, TNF‐TNFR signaling, and the perforin/granzyme pathway.
Paper: Oncolytic Virotherapy: From Bench to Bedside. Ludi Yang, et al. Front Cell Dev Biol. 2021;9:790150. PMC8662562, F2
Pathway figure: Oncolytic Virotherapy: From Bench to Bedside
